Organism: Saccharomyces cerevisiae S288c
Source: YEASTRACT+
Targets: 3119 genes: 14 with DNA binding evidence, 3114 with expression evidence, 9 with both
Sign: positive means that the factor raises the gene's expression

Chip-on-chip (direct evidence; Harbison 2004, PMID 15343339). Strain S288c. Condition: YPD medium; mid-log phase. Genes bound (13):
VPS15, PEX34, KAR4, YDL094C, SRP14, RAD28, MIX14, YFH7, EMC2, BIR1, HRT3, ATX1, ESF2

ChIP (direct evidence; Kahana-Edwin 2013, PMID 24236068). Strain S288c. Condition: mid-log phase - minmal acetate. Genes bound (1):
IME1

Microarray analysis - wt vs TF mutant (indirect evidence; Lage 2019, PMID 31799324). Strain BY4741. Condition: Exponential cells; 1 hour in MMB medium at pH 3.5. Genes positively regulated (1):
YHP1

Microarray analysis - wt vs TF mutant (indirect evidence; Lage 2019, PMID 31799324). Strain BY4741. Condition: Exponential cells; 1 hour in MMB medium supplemented with 0.5 mM of SO2 (at pH 3.5). Genes positively regulated (5):
YHP1, MET30, ISA1, DAL82, LYS21

RT-PCR - wt vs. TF mutant (indirect evidence; Lage 2019, PMID 31799324). Strain BY4741. Condition: Exponential cells; 1 hour in MMB medium supplemented with 0.5 mM of SO2 (at pH 3.5). Genes positively regulated (6):
FZF1, MET5, MET2, BIO5, SSU1, MET16

Microarray analysis - WT vs TF Deletion (indirect evidence; Reimand 2010, PMID 20385592). Strain BY4741; S288C; R1158. Condition: Standard YPD conditions Dataset ewxtracted from The Longhorn Array Database (LAD). Transcription factor gene deletion. Genes negatively regulated (88):
PHO5, SSE2, SDS24, YBR287W, YCL042W, GLK1, ATG22, HSP30, GYP7, YET3, STP4, GPD1, PST1, TPS2, PHM6, ATP5, HXT7, PHO8, SPF1, KRE29, PIC2, RGI1, SPI1, YER158C, COS4,
GSY1, IGD1, NPY1, PRM8, STF2, TPO2, YGR139W, GPC1, SOL4, RIE1, COS8, AIM17, RTC3, SPL2, CSM2, AIM19, NRE1, IRC24, YIR044C, YJL017W, SFK1, YKL036C, ENT4, HSP104, YPS1,
TFS1, NCW2, SYM1, GSY2, YLR297W, TMA10, YLR374C, STP3, NDI1, TSL1, MSS1, RCH1, ARG80, ISF1, YMR084W, YMR103C, YPK2, PGM2, NDE1, YMR181C, GAD1, CHS1, YGP1, CIT1, ARE2,
IZH4, HRK1, TPO4, FRE5, YPL247C, YDC1, YPL077C, CIP1, KTD1, UGA2, YRO2, NET1, UBX6

Microarray analysis - WT vs TF Deletion (indirect evidence; Reimand 2010, PMID 20385592). Strain BY4741; S288C; R1158. Condition: Standard YPD conditions Dataset ewxtracted from The Longhorn Array Database (LAD). Transcription factor gene deletion. Genes positively regulated (73):
CKS1, EXO5, YCR099C, PRR2, PCL2, SNQ2, GRX3, NUP42, RNH202, RRP45, FCF1, SVF1, SMB1, UBC6, TMT1, TIM21, YGR117C, RBG2, ZPR1, RRF1, DYS1, YCK1, CRP1, SEC6, DSN1,
MRX12, NNF1, RPC25, OAC1, LPX2, TFA1, MRT4, CAP1, OSH6, MLO50, VRP1, BER1, CDC5, FDO1, CLN1, DML1, RNA1, DSK2, YMR321C, STB1, NAF1, YNL120C, DMA2, YAF9, RHO2,
YNL089C, END3, DBP6, CDC33, PAP2, BRX1, APM4, BUB3, EXO1, WHI2, ETT1, SGO1, CDC21, UFE1, FRT1, SCD5, MSC6, SAM4, PEX25, GLR1, RGL1, SWI1, ARO7

Microarray analysis - WT vs TF Deletion (indirect evidence; Lage 2019, PMID 31799324). Strain BY4741. Condition: Grown in MMB growth medium (at pH 3.5) until mid-exponential phase (standard OD600nm 0.6) and then re-inoculated in fresh medium supplemented with 0.5 mM of SO2 for 60 min. Transcription factor gene deletion. Genes negatively regulated (1306):
PAU8, NHP6B, TIM12, PHO3, SND3, IML3, MUD1, CBP6, GRS1, PTC4, TPS1, SHE3, MAK5, ARA1, RPB5, IFA38, CDC28, ARL1, SEC66, UMP1, RPS6B, YPC1, YBR184W, MBA1, RPS9B,
RPL21A, AIM4, DER1, KTR3, DUR12, SWC5, ARC40, AAG1, MRPS5, DUT1, RCF3, SHG1, MRPL37, DPB3, PAF1, MRPL27, APE3, PHO89, COS2, GEX1, YCL068C, MRC1, KRR1, MIC10, SPB1,
APA1, POF1, GLK1, GRX1, MXR2, STE50, RRP7, KCC4, RER1, YCL001W-A, MRPL32, YCP4, RVS161, RBP95, HTL1, HSP30, RIM1, RPS14A, IMG2, CSM1, HMRA1, GIT1, ADH7, YDL241W, PHO13,
DTD1, NOP6, SHR3, NHP2, MRPL11, TRM8, NUS1, ARF1, RPL35A, INH1, DLD2, FAP7, CDC36, DHH1, CLB3, RPN5, CCT4, SCM3, RDI1, STF1, HNT1, YDL124W, YFH1, HEM25, MSS2,
NSE4, QRI1, GET3, BUG1, SNU23, RPN6, YDL086W, YDL085C-A, SUB2, RPS16B, RPL13A, RPL31A, YET3, BDF2, PEX19, UBC9, LHP1, KNH1, STP4, MRP10, FAD1, MTF2, PRP11, PRM7, YDL038C,
PUS9, SLM3, ARP2, GPD1, GPM2, ERP3, CDC7, RPT2, ATP16, MCD1, NHP10, RMD1, YRB1, PSF1, GCV1, SES1, RPS11A, MIX14, PST2, YDR042C, HEM13, BAP3, HEM12, CDC34, EMC10,
YDR061W, LCB2, RPS13, DOS2, PAA1, SNF11, PET100, TFB5, RRP8, SSS1, RRP1, GRX3, ALT2, PDS1, MRX14, MRPL1, DPB4, RUB1, KGD2, CTH1, CPR1, ACL4, TAF10, CDC37, HSP42,
ARG82, UBC1, ATC1, RVB1, CBS2, SPC19, UME6, ADR1, YDR222W, ADK1, COX20, RTN1, MRPL7, VHS1, YDR248C, RRP45, PHM6, ZIP1, RTT103, SRP101, HDA2, BFR2, CPR5, SRB7, HIM1,
MRPL35, TIM11, GPI8, MRPS28, HXT7, SVF1, MRP1, SEM1, ESF1, KEI1, YPR1, LSM6, ATO3, IAT4, SPT3, RPT3, NCB2, HPT1, RRP17, RPL12B, CAD1, DYN2, RPN9, BNA7, TIF35,
DOT1, RPS17B, RPS18A, GUK1, TFB3, RPL27B, TRS31, CWC21, VPS60, SLD5, RSM28, RPL37B, PLM2, LPP1, GNP1, SDH7, GRX2, SLF1, EMI2, EUG1, QCR7, DSF1, HPA3, SIT1, RPL12A,
FRD1, GDA1, YEF1, HYP2, RIP1, TIM9, EAF5, NOP16, PMI40, NUG1, TMA20, NTF2, PRE1, SBH2, RPN3, CHZ1, YPT31, ARB1, ERG28, CAJ1, RPL34A, PCL6, GPP2, VHR2, VTC1,
RPS24A, YOS1, SER3, AIM10, AIM11, PUP3, RAD51, UBC6, RPS8B, SWI4, LSM4, RPL23B, NSA2, RPS26B, GLC7, YER134C, YER137C, MAG1, DDI1, LSM5, BUR6, SPT2, ADK2, DMC1, FMP10,
FAU1, YFL067W, DDI3, SNO3, SNZ3, AQY3, SEC53, OTU1, YPT1, RPL22B, HSP12, IES1, HXT10, SEC4, LOC1, RPN11, YFH7, GCN20, UBP6, MIC19, DCV1, YFR012W-A, CMK1, GSY1, AIP5,
ECO1, RPL2A, RPL29, RSC8, SAP155, ERJ5, BNA6, RPN12, HXK1, HXK2, RAI1, ANK1, ADE57, TAN1, EMC4, OST5, MTC3, SKI8, EMP24, CDC55, RPS26A, COX4, TOS3, BUD13, RCK1,
ARI1, RPL9A, MRF1, RSM23, RPS2, PRP43, SNF4, YGL108C, RPL28, SRM1, MF(ALPHA)2, GUP1, MIY3, MPC1, DBP3, MNP1, RAD6, OLE1, TIF4632, RPT6, ALG13, PNC1, RPL24A, CGR1, GET1,
CKB1, JAC1, SCL1, MPO1, COG7, RPN14, ERP6, ERG26, TFG2, PRP18, STF2, SEC9, YGR017W, UGA1, YGR026W, RPS25A, RPL26B, ACB1, RME1, UFD1, SCM4, FMP48, PEF1, COX18, SPT4,
UPF3, MRPL25, PAC10, MRP13, PDC6, PRP31, RRP46, NOP7, VMA21, CLB6, YGR111W, YGR122W, PPT1, YGR130C, PHB1, PRE9, THI4, ENP2, RPL24B, RSR1, MTR3, TIF4631, MRPS35, CLC1, PUS6,
MSM1, RBG2, CBP4, OKP1, RNR4, TIM13, HGH1, SKI6, TDA10, MVB12, CIR1, SER2, RPS0A, RSM27, MRPL9, AMA1, SMI1, PHB2, YHB1, MIC26, LSC2, SDA1, CPD1, SOL4, MGA1,
RIE1, PUP2, ENO1, COQ6, TNA1, BUD32, SAY1, EFG1, YGR272C, YGR273C, RTT102, CAB4, ERV29, ZUO1, COS6, COS8, RPL8A, GOS1, ECM29, RPS20, OTU2, YAP3, SHU1, OSH7, QCR10,
TIM10, RPL27A, DIA4, ARD1, RRF1, VMA10, DOG2, DOG1, DDE1, INM1, FSH1, CIC1, FYV4, VMA22, SSZ1, SSF1, DYS1, PTC7, IPI1, RTC3, GAR1, GEP4, GRE3, CDC12, APE4,
COX23, LSM12, YHS7, NSG1, RPL42B, CRP1, MRPL6, IMP3, SOL3, NMD3, OYE2, GND1, SSP1, CTF8, LNP1, EGD2, IMD2, PAU14, IMA3, SMU2, OM45, FLX1, RPL16A, CSM2, RRT14,
POR2, FMC1, BMT5, CAB2, SEC28, MAM33, RPS24B, FIS1, EFM4, YRB2, RPL34B, TED1, BCY1, RPB3, RPL2B, SNL1, FAA3, URM1, BET1, DJP1, SEC11, YVH1, MGA2, NRE1, HYR1,
YIR042C, HXT9, YJL218W, NCE101, SOP4, RPS14B, RPS22A, RPL39, MNN5, GON7, MNN11, ATP12, PFD1, ATG27, RPL17B, RFA3, ERG20, QCR8, TPK1, SNA3, RPA34, IDS2, SFH5, RPS21B, LCB3,
MRS3, AIM23, NIT2, LSM1, MTC1, ALB1, NCA3, PAM16, MEF2, MRPL49, RNR2, APS3, MAD3, CCT8, COX16, TMA22, LSM8, MDE1, CPR7, PET191, SSC1, ANB1, CYC1, OSM1, YJR056C,
CBF1, RPA12, RFC2, NPA3, CDC11, AIM24, ACF4, YJR084W, IME1, RPL43B, YUH1, RSM26, VPS25, URA8, TDA4, STE24, ILM1, ATP2, RPS5, SGM1, TIM8, YJR142W, MGM101, PGU1, URA1,
YRA2, MIA40, MST1, SDS22, MTR2, RPL17A, STE3, MRPL38, TPK3, ELF1, SRP102, SDH1, TGL1, MRPL31, CMC1, SHE2, SRP21, DGR2, VPH2, SBA1, RAD27, HAP4, SLD2, SEG2, UTP11,
CWP1, YKL091C, MDH1, RRP14, TEF4, LHS1, YKL069W, YNK1, YKL063C, MDM35, SFK1, CSE4, PRI2, PHD1, SPC42, UGP1, TCD2, URA6, MFI2, SWD2, ATP7, SFT1, RPL14A, MRP17, DID4,
VPS1, MRPL13, MEH1, MIC60, YKR018C, DID2, RHO4, RPS21A, TFA2, PAM17, YKR070W, AIM29, MTD1, RPF2, DAD2, MRPL20, OMA1, PTR2, RPL40B, PAU18, RPL8B, ATG10, SDH2, COX19, COX17,
DRS1, LMO1, RTT109, CMS1, PAM18, MEU1, POM34, YEH2, IRC25, SDO1, SED5, RPL15A, YLR036C, AFB1, TRX1, RPS0B, IES3, FRS1, RPL22A, PER33, BUD20, NYV1, MIM2, YLR108C, HOG1,
CFT2, TML25, SRN2, YLR126C, TIS11, SMD3, STM1, PCD1, YLR152C, RNH203, APS1, CBF5, VTA1, TOS4, RPL37A, EMG1, PWP1, NOP56, YKE2, COQ9, CDC123, CPR6, COA4, RSA3, CDC42,
BNA5, FAR10, GPN3, NDL1, YLR257W, YPT6, TMA7, BOP2, YLR287C, RPS30A, GUF1, SEC72, ATP14, YLR297W, YHC1, UBC12, ATG39, MRPL15, SFH1, CWC24, PEX30, RPL38, YLR326W, RPS25B, RPL26A,
KAP95, TAL1, ADE13, YLR363W-A, RPS22B, ARC18, RPS29A, COX8, SEI1, RPL31B, CTR3, INA1, CDC73, URA4, CRN1, ATG23, IMD3, LSM3, SEC39, RPS1A, NGK1, RPL6B, FPR4, PDP3, GAB1,
PAU4, COX14, RSC9, PGA3, PHO84, COQ5, SEC65, CUE4, GIM5, PRE8, AIM33, ATP18, CFF1, CPR3, BET5, FPR3, RPL6A, COG8, DAK1, RPS1B, MFT1, SPC2, YML053C, GSF2, CGI121,
RCF1, TSA1, RPS17A, UNG1, ERV25, MRPL39, GLO1, YML003W, PLB2, HXT2, YMR013W-A, SOK2, UBC7, YMR027W, TAP42, FAR8, EIS1, ARP9, SUB1, MCM1, CSM3, MOT3, ABF2, SDD2, PDS5,
ISF1, ADH3, AIP1, MTG1, YMR099C, HFD1, MED11, YMR114C, ADE17, RPL15B, DPI35, REC114, RPL13B, RPS16A, NDE1, LDO45, SWP1, IMP1, TPP1, MRPS8, MMT1, SPT21, MRPS17, MRPL24, RPL36A,
ERG12, CEF1, FSH2, UBP8, MRPL44, RPS10B, TRI1, RNA1, RPL20A, COA6, GAD1, COX7, TIF11, SAP30, CUE1, PPA2, TMA23, PRM15, GPI12, MRPL33, ABZ2, ADH2, ELP6, PRE5, YMR315W,
ADH6, LEM3, PFS2, ATP11, RFA2, ZIM17, MRPS18, YPT11, RPS19B, RPL18B, PUS4, RFC3, CAF40, CUS2, POP3, GOR1, IST1, PDR17, GIS2, MRPL17, RPA49, SUI1, BNI4, PPN2, IES2,
PEX17, RTT106, SPS19, NNR1, KAR1, MRPL19, PBR1, RHO5, RPS3, MRPL22, NOP13, MDG1, BNI5, CUZ1, GIM3, PGA2, ALF1, LSM7, MPF1, FPR1, TOM22, MRP35, TOM70, RPC19, CYB5,
NOP15, YAF9, MIC27, RAS2, RPS7B, PMS1, SWS2, TPM1, IMP4, RNH201, RPL16B, RPL9B, AQR1, SNI445, NCE103, YNL034W, SAM50, EFM6, HDA1, PYP1, RLP7, DOM34, CIT1, RPC34, CSE2,
YNR014W, ARE2, YNR021W, MRPL50, MPP6, SEC12, CPR8, HUB1, ARC35, MRPS12, RSM19, PET494, HXT11, GRE2, DCP1, PSF3, RIB4, RRP40, CDC33, RPL25, MDH2, SMF1, RPS19A, RPL18A, PTH4,
ITR2, TPT1, IZH4, PKH2, WRS1, COQ3, RFC4, TRM10, PHM7, REX4, ATP19, BRX1, DSC2, SDH5, INP54, YOL057W, GPM3, AIM39, DDR2, RPS15, MSE1, OPI10, SIL1, MIM1, TSR4,
YOL014W, RPB11, UTP23, TSR3, SGT2, YOR008C-A, HSP10, SFM1, CIN5, TOM6, DBP5, STD1, CKA2, YOR062C, SGO1, CDC21, UFE1, RTS2, BUD21, ARF3, RKI1, RPS7A, NUP1, OST2, VAM3,
TFC7, TRS33, RIO1, GCY1, LEO1, ADE2, BAG7, IDH2, MRPL23, PET123, SME1, PNS1, DDP1, GET4, SWT1, RPS28A, GLN4, HEM15, TUF1, TOA1, BFR1, AIM41, RUD3, RPB8, MGE1,
RPL33B, MET7, TMA16, NAT5, SEC63, OSW1, CDC31, RPN8, RBL2, PNT1, MOD5, CAF20, HEM4, RFM1, FSH3, PLP2, YOR283W, RDL1, RDL2, RRP36, MPD1, RPS10A, RRS1, NOP58, RPL20B,
SFG1, PMT3, SNC2, YOR342C, TYE7, TFB6, SNX3, PRT1, PRE10, YOR365C, ALD4, ATF1, FIT2, ATP15, ACM1, DIM1, KEL3, FUM1, RPL36B, YPL247C, HSP82, YAR1, SUI3, RVB2, ALG5,
CHP1, CBP3, NIP7, SRP72, RKM1, RSA1, CBC2, MRPL40, OYE3, MLH3, NOP53, KES1, RPL33A, GIP3, COX11, SPC29, TFB2, CAR1, CQD1, YPL108W, YDC1, RPS9A, RPL21B, UBP16, VPS28,
CWC27, ALD6, ELC1, NOP4, SSN3, MET31, EGD1, SKS1, VTC3, CIP1, MRPS16, ICL2, HAA1, SUT2, RLF2, YOP1, TIF5, RPL43A, MSF1, ARO7, FCY1, YPR063C, ROX1, SPE3, MRL1,
NVJ2, MRPL51, RPL11A, PRE2, RPN7, RPC40, MRI1, CLB5, CTR1, YLH47, YPR127W, RPS23B, SPN1, TOM5, CTF4, LOA1, RRP15, SUE1, URN1, TPO3, TDA6, TIF3, RHO1, MRP2, YPR172W,
AOS1, SMX3, GDB1, RPO26, ARR3, BDH1, PEX22, FUN12, MTW1, POP5, SAW1, MAK16, PMT2, TPD3, MDM10, FUN14, ERP2, SSA1, NUP60, RFA1, SEN34, ADE1, KTD1, PRM9, SWH1,
PHO11, IMD1, YAR075W, PAU9, MIX23, BRN1, RPL32, SCS22, MAP2, MRP21, RPL23A, HOI1, PRS4, PRX1, CMC2, IAI11, PTH2, PTC3, PIN4, SEC17, PSY4, COR1, PRE7, SHE1, PET9,
YBL028C, RPL19B, NCL1, HAP3, ACH1, RER2, GRX7, FUR4, SCO2, OLA1, ETR1, EDS1, ATP3, FAT1, CST26, RFS1, YBR053C, YRO2, YBR062C, TAT1, ALG14, UBC4, RPL19A, AAC3, RFC5,
POL30, ARP4, SCP160, MPM1, MRPL8, COA3, TDH1, SNX4, TAD2, KAR2, BET4, ECM19, COQ21, EGO2, MHF2, PCC1, YER053C-A, LSO2, YHL009W-A, CMI7, YLR154W-E, YLR154C-H, YLR361C-A, YMR230W-A, VMA9,
YOL097W-A, YOR011W-A, YOR293C-A, YAL037C-A, YJL047C-A, YPR159C-A

Microarray analysis - WT vs TF Deletion (indirect evidence; Lage 2019, PMID 31799324). Strain BY4741. Condition: Grown in MMB growth medium (at pH 3.5) until mid-exponential phase (standard OD600nm 0.6) and then re-inoculated in fresh medium for 60 min. Transcription factor gene deletion. Genes positively regulated (236):
SEO1, YAL064W-B, FES1, VID24, RAD16, TKL2, SSE2, SLX1, AAG1, SPO23, SAF1, SUL1, DFP3, GUD1, GYP7, GDH2, RTN2, PPH21, YDL038C, BSC1, ARP2, DIA3, RPN4, SES1, REG1,
SPO71, SDH4, UME6, ADR1, RMD5, CTA1, YDR262W, MSN5, ATP22, IAT4, DIT2, PPM1, PPZ2, APT2, KRE2, VPS72, FIT1, NPR2, SDD1, SHC1, SSA4, YER158C, SPT2, RPH1, AGX1,
ANK1, VID30, CHC1, POX1, TOS3, ARI1, AMS1, VPS73, LIF1, YGL081W, PRM8, SNU71, ERG25, ART5, VAS1, YGR126W, GTO1, LSC2, GND2, RAD2, TNA1, RIM101, KSP1, HXT5, TRR2,
WSS1, SMN1, CSS1, ATG32, PFK26, PRK1, RCI37, YIL067C, YIL055C, ULP2, MND2, MGA2, YJL213W, YJL206C, URA2, SPT10, NCA3, GSM1, BBC1, TPH3, APL1, BFA1, ATP2, YJR149W, DAL5,
MNN4, NNK1, MYO3, YPK1, YJU2, CAP1, OSH6, YPT52, ECM4, FLO10, UBI4, HSP104, YLR030W, MLH2, YLR046C, ERG3, MEF1, GAL2, SUL2, ERG27, CCW12, YPS1, APC2, ACF2, GID11,
RFX1, ATG26, CPR6, IRC20, LCB5, SSQ1, VPS36, RAD10, CYB2, CAT2, PLB1, HXT2, FMS1, RIM9, RCO1, ATP25, SRT1, LAF1, SPG4, YMR114C, MGR3, SIP5, MLH1, ALD3, SPG5,
GTO3, CAT8, YME2, UBP15, SNO4, PRM1, YTP1, YNL234W, URE2, SPS19, YNL195C, END3, APJ1, POR1, VAC7, LAP2, CRZ1, ATG3, SOL1, BIO5, YNR064C, YOL162W, HPF1, PFK27, PHM7,
APM4, TAT2, CMK2, IZH2, ROD1, SHE4, PEP12, YOR062C, VAM10, VPS21, CRC1, GCY1, NFI1, YRM1, MPC54, LIP5, DED1, PTP2, HER1, SSP2, OSW1, MOD5, MUM3, BUD7, PDR10,
SCD5, UBC11, PIP2, PBI1, CUB1, GYP5, RBD2, HSP82, DAP1, ATG29, ODC1, DBP1, SUR1, IRC15, SNF8, CIT3, YPR196W, GDH3, BDH2, GEM1, FLO1, MOH1, APL3, PDR3, CSG2,
REG2, MRX18, CNM1, YBR085C-A, ALY2, YJL070C, SNX4, KAR2, YMR105W-A, YMR272W-B, YOR034C-A

Microarray analysis - WT vs TF Deletion (indirect evidence; Lage 2019, PMID 31799324). Strain BY4741. Condition: Grown in MMB growth medium (at pH 3.5) until mid-exponential phase (standard OD600nm 0.6) and then re-inoculated in fresh medium supplemented with 0.5 mM of SO2 for 60 min. Transcription factor gene deletion. Genes positively regulated (1528):
SEO1, YAL064W, FLO9, VPS15, EXO84, SIF2, YMC2, ALG1, CYC8, RAD16, LYS2, OPY1, CCZ1, HSL7, MEC1, YBR138C, IRA1, ADH5, RTC2, YSW1, SPP381, RIB7, SLI15, AMN1, TOS1,
EXO5, UBS1, TYR1, NPL4, SWD3, ECM31, EHT1, FZO1, SMP1, TAF5, BEM1, MCM7, FTH1, NGR1, MET8, PYC2, PDB1, PCS60, YBR225W, MCX1, SLX1, ROT2, VHC1, ABD1, PRP5,
ERT1, YBR242W, HIS7, MTC4, RIB5, POP4, TSC10, RIF1, PPS1, CTP1, VBA2, SUL1, PCA1, CHA1, VAC17, PEX34, KAR4, EMC1, MGR1, GID7, HIS4, FUS1, NFS1, BUD3, GBP2,
SGF29, ILV6, STP22, SRD1, YCR023C, SLM5, NPP1, BPH1, TAF2, YIH1, HCM1, CPR4, SSK22, PAT1, PTC6, SRB8, FIG2, MSH3, EMA35, RDS1, AAD3, MPH2, LRG1, ADY3, GUD1,
AIM6, GYP7, BRE4, PTP1, WHI4, TIM22, GDH2, CWC2, GLE1, ACK1, MGT1, GGC1, SEC31, UFD2, RBS1, VMA1, AIT1, GLT1, UGA3, STE7, ATG9, BPL1, RPO21, RGT2, PPH21,
SRF1, CDC53, SNA4, CYK3, NUP84, ATG20, TRM3, PMT5, RAM1, NDE2, THI3, MDH3, BRE1, AHK1, COX9, IDP1, RAD59, USO1, MCH1, PRP9, MPS1, RPN4, NTH1, RAD57, SOK1,
SNQ2, KCS1, VPS54, RAD28, LYS14, ARO3, KRS1, PST1, DOA4, PPH3, RAD55, SED1, VPS41, PDC2, AFR1, SPO71, TRS85, YDR109C, APC4, VBA4, TRM1, KIN1, INO2, YDR124W, ECM18,
ARO1, MTC5, YCF1, HPR1, MTQ2, DOP1, SAN1, TAF12, SWI5, EKI1, NUM1, HOM2, SAC3, SSY1, SEC5, SEC7, NVJ3, SND1, EBS1, MSS4, GCD6, RAD9, GTB1, CRF1, HTB1,
HTA1, SIR4, PCF11, HEM1, LYS4, YDR239C, PEX5, YDR249C, BTT1, MET32, CHL4, RKM4, YDR262W, DIN7, AKR1, CCC2, TLD1, RNH202, GCN2, HRQ1, SSD1, CFT1, IPK1, YCG1, RQC1,
MSN5, YDR341C, YPS7, ATP22, SBE2, TRP4, TFC6, CDC40, DXO1, CTS2, FRQ1, ARH1, RGA2, ARO10, EFT2, SAC7, UBA2, SXM1, PDR15, TRS120, SIZ1, DFM1, SYF1, RAD30, HKR1,
ARO80, SIP1, CYM1, THI74, LRS4, SSN2, NHX1, TOM1, HEH2, PFA5, MFA1, STP1, SPP41, SNF1, PHO8, RIB3, PAC11, IZH1, VPS3, ITR1, LCD1, SAM2, SPG3, GRH1, URC2,
APA2, CAB1, HSP31, FIT1, FDC1, YEL073C, RMD6, DLD3, CAN1, PRB1, PCM1, MAK10, GLY1, ANP1, MCM3, BUD16, YEL025C, YEL023C, NPP2, VAC8, GCN4, YEA6, MNN1, YND1, SEC3,
PRP22, HEM14, FAA2, PRO3, YAT2, FIR1, HVG1, YER039C-A, GLN3, YEN1, MXR1, HOM3, HIS1, ARG56, ALD5, PTP3, ICP55, ILV1, PTC2, TRP2, MET6, IES5, TSC11, SHC1, NUP157,
GLE2, FLO8, BOI2, YCK3, DSE1, VFA1, SAK1, PMD1, YER138W-A, EMP65, UBP5, SCC4, BEM2, COG3, RAD4, CHD1, DNF1, CCA1, RPH1, RAD3, BRR2, RAD24, GRX4, TMT1, ECM32,
PDA1, TOG1, YER186C, YFL068W, AAD6, AGP3, ALR2, SWP82, RGD2, FMP32, FET5, ACT1, MIL1, RIM15, HAC1, CAF16, GYP8, STE2, BST1, GAT1, CDC4, YFR006W, FAB1, HIS2, MET10,
SMC2, IRC5, OSW7, DUG1, RET2, IRC7, MNT2, ADH4, FZF1, RTG2, GUS1, KAP114, CSE1, MTO1, SEC15, SDT1, COG1, NIF3, KIP3, CLG1, ARO8, MDS3, GCN1, HOS2, TPN1,
STR3, MND1, ATG1, MPT5, SAE2, PMR1, RAD54, AMS1, CDC43, LYS5, NUT1, INO80, ROG1, HUL5, YGL140C, MET13, COQ8, CDC20, YGL114W, TAF6, RMD9, SPC105, NUP145, NBP35, HNM1,
NPY1, SGF73, PUS2, YBP2, PKP2, TYW3, DST1, AGA2, SCW11, CWH41, TRP5, ALK1, ATE1, PUF4, PDR1, LEU1, PMA1, CDH1, CUL3, MSB2, EAT1, MTL1, ERV1, GSC2, YGR035C,
KSS1, TAM41, TFC4, LST7, ADE6, VHT1, ART5, ROM1, PEX8, DBF2, DRN1, ESP1, TEL2, MDR1, CLD1, NUP57, VSB1, YGR126W, CAF130, VPS62, SKN1, GTO1, CYS4, PTI1, CHO2,
GTR2, PSD2, ERG1, UBR1, TFG1, BUB1, CRH1, FYV8, YPP1, PMT6, YCH1, CCH1, CRM1, BRF1, GCN5, FOL2, YTA7, SLH1, SCW4, YOR1, BGL2, BIO2, MAL13, ECM34, CBP2,
MUP3, VMR1, GUT1, OCA5, WSC4, RIM101, NPR3, APM2, MCO14, YLF2, GPA1, STP2, VPS29, ARG4, DED81, YHR020W, MYO1, MAS2, THR1, DAP2, YHI9, SLT2, RRM3, ERC1, YHR033W,
NEL1, BRL1, NCP1, YHK8, MED6, GIC1, PAN5, HTD2, PCL5, ERG7, QNS1, PPE1, NMD2, YHR078W, IRE1, LAM4, KSP1, SAM35, STE12, HXT5, TRA1, SBE22, TRR2, UBA4, YHR112C,
DMA1, ORC6, SET1, MSH1, CIA2, ARP1, ARO9, CHS7, DSE2, PEX28, MTC6, LAM1, YAP1801, MPC2, DNA2, PRP8, CDC23, MTG2, FMO1, STB5, KOG1, GPI16, MDM31, AIM46, MNL1,
SCH9, SET5, BAT1, VTH1, SOA1, YIL165C, NIT1, UBP7, RRD1, ESL1, SLN1, ATG32, PAN6, NDC80, SSL2, AXL2, TMA108, TAO3, MET18, SIM1, QDR2, RPI1, RHO3, PRM5, HIS5,
NUP159, SEC24, YIL108W, SLM1, LYS12, YIL092W, AVT7, KTR7, AIR1, RCI37, SER33, SEC6, VHR1, YIL055C, MMF1, PCL7, NEO1, SYG1, PKP1, NOT3, SSM4, ATG45, YKE4, HIS6, VID28,
BAR1, YIL014C-A, EST3, YIA6, CFD1, INP51, MPH1, VLD1, MET28, YAP5, DAL3, LYS1, IMA5, YJL213W, OPT1, PEX2, LAA1, YJL206C, RCY1, ECM25, ACO2, PHO90, CDC6, ATG36, SWI3,
CPS1, ASG7, HSP150, CIS3, FAR1, SSY5, VPS35, INO1, DAS1, RPB4, YJL132W, TRK1, MDV1, GZF3, UTP10, IME2, SET4, GSH1, CHS6, BBC1, MPS3, AVT1, SAG1, APL1, MHO1,
MET3, ILV3, TES1, BNA1, GEA1, RAV1, RAD26, HUL4, MLO127, GEF1, URB2, NUP85, TAH11, RAD7, KCH1, MNN14, TOR1, OPI3, MOG1, EMC2, BIR1, GRR1, JSN1, BUD4, JJJ3,
LIH1, CPA2, PXP2, NNF1, JHD2, IBA57, RSF2, STR2, MNS1, NMD5, TTI2, MET5, IML1, HIR3, YJR149W, AAD10, YKL222C, FRE2, SRY1, DOA1, TRP3, STE6, ADD66, LOS1, TOR2,
MNN4, PEX1, ASH1, SPE1, FAS1, LST4, SNU114, PIR1, PIR3, KDX1, APE2, APL2, RMA1, MYO3, PMU1, YPK1, SSH4, OAC1, PRR1, APN1, AAT1, HSL1, MTC2, CWP2, MIF2,
HOT13, STB6, BLI1, NUP120, OAR1, LPX2, ELM1, NFU1, PTM1, RGT1, TUL1, YKL033W-A, TTI1, MAE1, PAN3, CDC16, SPT23, HCS1, PUT3, URB1, PRP40, UFD4, BYE1, AUR1, MET14,
OSH6, PRY2, YPT52, YKR015C, IRS4, ALY1, BCH2, SAP190, SET3, SPO14, DAL80, GAP1, YKR041W, UTH1, UIP5, PLN1, TRK2, DYN1, KTR2, LAS1, OAF3, MET1, DRE2, NUP133, PRP16,
TGL4, ESL2, UBP11, BAS1, SIR1, FLO10, AYT1, MMP1, GTT2, HSU1, YLL056C, YCT1, YLL054C, YLL053C, AQY2, FRE6, YBT1, FPS1, VPS13, ENT4, GRC3, TPO1, KNS1, SPO75, SFI1,
DNM1, YLR001C, NSE1, PSR2, UBR2, AAT2, ADE16, RAD5, MLH2, RIC1, MNL2, RAX2, SMC4, CSF1, ALT1, SUL2, CHA4, ERG27, REX3, CCW12, AVL9, MSL5, CLF1, YPS3, APC2,
CKI1, SLS1, PUT1, ACF2, ACS2, ASP3-1, YLR156W, MAS1, SHH4, UPS2, TAG1, IDP2, YLR179C, SWI6, SKG3, ATG26, MMR1, UPS1, NMT1, ENT2, CLB4, ATG38, TUB4, UCC1, ADY4,
ECM22, THI7, LIP2, VPS34, CSC1, CDD1, ERF2, IRC20, RCK2, YEF3, SSP120, HAP1, LCB5, RED1, YCS4, SMD2, YSH1, YLR278C, CTS1, MEC3, COQ11, EXG1, STT4, CDC25, EST2,
BUD6, MMS22, REC102, MID2, VRP1, GAS2, CIS1, NIT3, LUG1, BUD8, ILV5, ATG33, VPS38, DCR2, STE11, GRX8, ROM2, STP3, IKI3, REH1, STE23, CCW14, VPS33, SKI2, SFP1,
DUS4, VPS36, YLR419W, DCK1, TUS1, TDA5, SEN1, CNA1, SIR3, ECM7, LEU3, SST2, FMP27, NAB6, ATR1, PML39, MDM1, NUP188, ARG81, VPS9, YML096W, UFO1, TDA9, WAR1, TCB3,
CYB2, SUR7, GAL80, RSE1, PRP39, YMD8, LFT1, SRC1, USA1, NSE5, RAD33, YAP1, GIS4, TRM12, CDC5, PLB1, ANY1, ERG5, STB4, PEX12, HOF1, IMP2, ARG80, NUP116, STB2,
STV1, ARG7, AEP1, KAR5, SOV1, IRC21, NAM7, YMR085W, PDL32, CTF13, SNO1, SNZ1, MUB1, LAF1, ILV2, MYO5, SHH3, NCW1, DLT1, POM152, ERG29, RIM13, DNF3, INP2, PAH1,
MME1, MLH1, CEP3, ALD2, DDR48, ECM5, FPY1, CTL1, RTP1, YMR187C, GCV2, SGS1, GYL1, RAD14, INP1, HFA1, DML1, SKY1, TRS130, ESC1, ERG8, MRE11, FUS2, DFG5, RKR1,
MLO1, ROY1, TRM732, YMR262W, PRP24, RRN9, URA10, ZDS1, BUL1, AEP2, DSS1, HSH155, HER2, ATM1, UBP15, SCW10, PSE1, TGL3, YMR321C, RPD3, PEX6, EGT2, KRE1, PHA2, SKP2,
MCK1, TOS6, CLA4, MON2, MRX6, RIM21, MSB3, PCL1, PRM1, CAF120, MET2, BNI1, LYP1, PIK1, SIP3, FOL1, ATG2, ZWF1, NAR1, KEX2, SIN4, URE2, JJJ1, ATG4, POP1,
ADE12, MGS1, RAP1, PSY2, CHS1, DUG3, YNL190W, SRP1, SWT21, NPR1, TDA7, APC1, PSD1, SKO1, YNL165W, IBD2, IGO1, YCK2, MFA2, MEP2, THO2, SRV2, CPT1, FAR11, SPC98,
ESBP6, NMA111, DCP2, DMA2, YNL115C, LEU4, MET4, AVT4, YNL095C, APP1, SAL1, EOS1, MLF3, SUN4, YNL058C, POR1, MSG5, SFB2, SLM2, YNL046W, COG6, YNL040W, FAP1, ARK1, HEF3,
YNL011C, ASI3, LST8, HRB1, PET8, PRP2, URK1, PHO91, SSK2, ZRG17, AGA1, FPK1, YNR048W, LYS9, HOL1, BIO5, BIO4, BIO3, MNT4, PUL4, YNR065C, DSE4, YNR068C, BSC5, AIF1,
BDS1, YOL162W, ZPS1, PPM2, ARG8, RTC1, MCH4, MSN1, SKM1, MSB4, SHR5, INO4, WSC3, HMI1, HAL9, IRA2, AVO1, NUF2, HST1, MET22, CRT10, APM4, PRS5, ARG1, GAL11,
PSK2, YOL036W, GAS5, LAG2, TOS7, IRC10, PLB3, SIN3, PHO80, TIR2, AUS1, RTS1, ROD1, HST3, BUB3, SHE4, HIR2, WHI2, IRC23, RAT1, RSB1, ASE1, LPL1, RPL3, YNG1,
SKI7, DIA2, CMR2, PIN2, LEU9, INP53, CEX1, AZF1, CIM1, RPO31, UBP2, IAH1, RGA1, AFI1, ORT1, SIA1, RUP1, LSC1, MDM32, SPP2, RPB2, PDR5, NFI1, YRR1, YRM1,
DCI1, SER1, YOR186W, MSB1, ULS1, THI72, LIP5, HIS3, RET1, PTP2, MGM1, SAS5, STE13, ISU2, HER1, MCP1, WTM2, WTM1, KIN4, SSP2, DGA1, ENV9, SRL1, TUM1, TRE2,
GPN2, PAC1, SNF2, YOR296W, MUM3, BUD7, RAX1, YOR302W, CPA1, ISW2, MCH5, DGK1, LDB19, FRT1, MYO2, PDR10, SCD5, MIP1, ALA1, KRE5, TEA1, REV1, CIN1, SOG2, MSC6,
PIP2, MRS6, GPB1, NDD1, NUD1, RDR1, YOR389W, PAU21, YPL278C, SAM3, SAM4, MDL2, KAR9, PLC1, YPL264C, APM1, THI21, VIK1, ATG41, IQG1, CIN2, SSO1, FAS2, YPL229W, PCL8,
YPL216W, THI6, TYW1, AFT2, APL5, DDC1, PRM3, POS5, MRN1, TCO89, PPQ1, TRE1, SPT14, NIP100, DAP1, MRX4, REV3, BEM4, CDC60, KIP2, RRD2, YPL150W, FRK1, SPP1, VPS30,
DBP1, HOS3, BEM3, GDE1, FMP30, ELP4, EEB1, YPL088W, BRO1, GCR1, YTA6, PDR12, LCL1, LEE1, KTR6, OAZ1, ISM1, YPL039W, PMA2, TRM44, SUV3, MET12, RAD1, CTF19, IRC15,
CHL1, NCR1, AEP3, ULA1, SNF8, YPR003C, HAL1, MCM4, AGC1, SDD4, YME1, APL4, NTO1, HTS1, THP3, TAH18, ATG11, SEC8, BRR1, YMC1, UBA3, ISA2, MED1, TKL1, DIB1,
MDM36, ASA1, YPR089W, SYT1, COG4, ISR1, DBF20, RGC1, HOB2, CLB2, AXL1, ANT1, MEP3, ASN1, YPR147C, MAY24, KRE6, ORC4, MMS1, MET16, NUT2, PRP4, ATG13, PZF1, SKI3,
HPA2, YPR196W, SGE1, GPB2, OAF1, AIM2, GEM1, PTA1, CDC24, GIP4, MYO4, FRT2, DRS2, FUN26, ATS1, FUN30, PSK1, NTG1, DEP1, CYS3, SWC3, VPS8, TFC3, SWD1, BUD14,
KIN3, CDC15, DFP2, FLO1, YBL113C, YBL112C, YBL111C, SRO77, SEA4, RTG3, SFT2, MRX3, TEL1, NUP170, ILS1, AAR2, KTI11, SKT5, YEL1, SAS3, EDE1, APL3, STU1, POP8, PEP1,
RRN6, HIR1, PDR3, RCR1, UGA2, DSF2, FLR1, GAL1, CHS3, YPK3, RKM3, RPL4A, PDX3, SCO1, CHS2, TCM62, PRP6, CNM1, TIP1, BAP2, PFF1, SLM4, ECM33, SPT7, TEC1,
TOK1, SRS2, ARG3, EXO70, ALY2, IML2, ICS3, PSF2, ARG2, YJL070C, BNA3, BIT61, ZAP1, IRC8, UBX6, RTT101, NSP1, NUP192, NFT1, YKR104W, YBR196C-A, YBR219C, YCR024C-B, YDR316W-B, LYS20,
YDR524C-B, YEL076C, YEL076C-A, YHL009W-B, YHL048C-A, YIL134C-A, MCO6, YLR157W-C, YKL068W-A, RRT15, DPA10, YLR466C-B, YMR001C-A, YMR030W-A, MIN3, YNL277W-A, AMK1, YOR032W-A, YPL119C-A, YPL038W-A, YBR196C-B, MNC1, YJL077W-B, AAP1, YBL101W-B,
YDR261C-D, YDR261W-B, YOR034C-A

Microarray analysis - WT vs TF Deletion (indirect evidence; Lage 2019, PMID 31799324). Strain BY4741. Condition: Grown in MMB growth medium (at pH 3.5) until mid-exponential phase (standard OD600nm 0.6) and then re-inoculated in fresh medium for 60 min. Transcription factor gene deletion. Genes negatively regulated (203):
PHO5, MRPS9, TBS1, UMP1, SWD3, ECM31, MED8, DUT1, PHO89, VAC17, FUS1, DCC1, BUD3, RBK1, YCR099C, HO, SLC1, LHP1, KNH1, GCV1, TPI1, VTC5, DPB4, SWI5, MRPL7,
EXG2, RNH202, YPR1, ERD1, TRS31, ITR1, SAM2, LPP1, HSP31, PAD1, YDR541C, RPL12A, UTR2, CHO1, SMB1, FIR1, MXR1, SAH1, THO1, MET6, RPS26B, COG1, NIF3, SKI8, MET13,
HNM1, MPS2, AGA2, ALK1, VMA7, TIM21, KSS1, MUP1, SMD1, DBF2, ESP1, TEL2, CLB1, NAT2, CHO2, MRPL9, CAB4, MUP3, OPI1, NEM1, HTD2, ERP5, EPT1, YHS7, LNP1,
EGD2, AIM20, STH1, RHO3, RSM25, SER33, PCL7, DFG10, RPB3, MRS1, YIR042C, YJL218W, OPT1, PEX2, PRP21, RPS14B, MNN11, RBH1, ASG7, SET2, LCB3, PAM16, VTC4, MDE1, CPR7,
KCH1, MOG1, BUD4, SOD1, XPT1, FAT3, KTI12, MRPL13, RSC4, UIP5, PAM17, MHT1, MMP1, HSU1, ORC3, PAM18, POM34, NFG1, MLO50, RPL22A, RAX2, USB1, CKI1, YLR179C, SAM1,
VTA1, QRI5, CQD2, YCS4, NIT3, BUD8, YLR363W-A, SEI1, PDP3, PHO84, COQ5, SEC65, SUR7, TAF11, CDC5, PLB2, ANY1, ARP9, SAM37, PKR1, EPO1, SWP1, RPL36A, ERG2, YMR315W,
TOF1, LTO1, SIP3, VPS75, BNI4, SSU72, DUG3, PBR1, MRPL22, MDG1, PSD1, CPT1, RAS2, RPS7B, RHO2, ARP5, CPR8, YOL107W, IZH4, GPM3, HST3, OST3, LEO1, ISN1, DDP1,
MED4, HEM4, SFG1, BBP1, ALG5, RTC6, KIP2, FRK1, SEN54, UBP16, RMI1, VTC3, HAA1, SUT2, DSS4, RLF2, MAK3, ARO7, CLB2, TOM5, YPR148C, GCV3, PHO11, BOI1, ALK2,
ECM33, YMR001C-A, YMR030W-A

RT-PCR - wt vs TF mutant (indirect evidence; Lage 2019, PMID 31799324). Strain BY4741. Condition: MMB, incubated with 0.5 mM of SO2 for 60 min (SO2 stress). Genes positively regulated (34):
EHT1, MET8, SUL1, VAC17, STP22, LYS4, ARO8, LEU1, DBF2, BIO2, ARO9, DAL3, LYS1, MET3, ILV3, MET14, BAS1, SUL2, ILV5, VPS9, ARG7, DAL82, URE2, LEU4, LYS9,
BIO4, BIO3, ARG8, MET22, LEU9, EEB1, MET16, ARG3, ZAP1

Regulon: COM2 regulon
Systematic name: YER130C
Product: Com2p
